Ortholog: tellurium resistance protein TerD
KEGG ortholog K05795
Symbol: terD

[Functional classification]
  KEGG Orthology (KO) > Not Included in Pathway or Brite > Unclassified: signaling and cellular processes > Signaling proteins

[Genes in model organisms]
  Bacillus subtilis subsp. subtilis 168: yceD, yceE

[Cross-references]
  COG: COG2310

[References]
  Pan YR et al. NMR structure and calcium-binding properties of the tellurite resistance protein TerD from Klebsiella pneumoniae. J Mol Biol 405:1188-201 (2011) doi:10.1016/j.jmb.2010.11.041
  Kumano M et al. A 32 kb nucleotide sequence from the region of the lincomycin-resistance gene (22 degrees-25 degrees) of the Bacillus subtilis chromosome and identification of the  site of the lin-2 mutation. Microbiology (Reading) 143 ( Pt 8):2775-2782 (1997) PMID:9274031
